ABCB1 inhibitor
KEGG drug group DG01622

Class
  Transporter inhibitor

Members
  D10246  Omeprazole, clarithromycin and amoxicillin
  D08774  Amoxicillin hydrate, clarithromycin and lansoprazole  <US>
  D10519  Rabeprazole, amoxicillin and clarithromycin  <JP>
  D10775  Vonoprazan, amoxicillin and clarithromycin  <JP>
  Elobixibat
  D10796  Elobixibat (USAN/INN)
  D10795  Elobixibat hydrate (JAN)  <JP>
  D02554  Rifaximin (JAN/USAN/INN)  <JP/US>
  D09394  Fidaxomicin (JAN/USAN)  <JP/US>
  D09592  Canagliflozin (USAN/INN); Canagliflozin hydrate (JAN)  <JP/US>
  D04768  Lonafarnib (JAN/USAN/INN)  <JP/US>
  D09017  Ticagrelor (JAN/USAN/INN)  <JP/US>
  Fostamatinib
  D09347  Fostamatinib (USAN)
  D09348  Fostamatinib disodium (USAN); Fostamatinib sodium hydrate (JAN)  <JP/US>
  Dronedarone
  D02537  Dronedarone (INN)
  D03914  Dronedarone hydrochloride (USP)  <US>
  D01213  Tolvaptan (JP18/USAN/INN)  <JP/US>
  Carvedilol
  D00255  Carvedilol (JP18/USP/INN)  <JP/US>
  D03415  Carvedilol phosphate (USAN); Carvedilol phosphate hydrate (JAN)  <US>
  Verapamil
  D02356  Verapamil (USAN/INN)
  D00619  Verapamil hydrochloride (JP18/USP)  <JP/US>
  D00351  Ketoconazole (JP18/USP)  <JP/US>
  Erythromycin
  D00140  Erythromycin (JP18/USP/INN)  <JP/US>
  D00851  Erythromycin estolate (USP); Erythromycin estorate (JAN)
  D01361  Erythromycin ethylsuccinate (JP18/USP)  <JP/US>
  D02009  Erythromycin lactobionate (JP18/USP)  <JP/US>
  D02184  Erythromycin stearate (JP18/USP)  <JP>
  D02523  Erythromycin acistrate (USAN)
  D02524  Erythromycin gluceptate (USP)
  D02525  Erythromycin propionate (USAN)
  D03098  Berythromycin (USAN/INN)
  D04054  Erythromycin salnacedin (USAN)
  D07909  Erythromycin thiocyanate
  D07910  Erythromycin stinoprate (INN)
  D09535  Mirabegron (JAN/USAN/INN)  <JP/US>
  Clarithromycin
  D00276  Clarithromycin (JP18/USP/INN)  <JP/US>
  D07710  Clarithromycin lactobionate
  Azithromycin
  D07486  Azithromycin (INN)
  D02134  Azithromycin hydrate (JP18)  <JP/US>
  D06390  Azithromycin (USP)  <US>
  D00350  Itraconazole (JP18/USP)  <JP/US>
  Ensitrelvir
  D12619  Ensitrelvir (USAN/INN)
  D12353  Ensitrelvir fumarate (USAN); Ensitrelvir fumaric acid (JAN)  <JP>
  D04112  Etravirine (JAN/USAN/INN)  <US>
  D09012  Telaprevir (JAN/USAN/INN)
  Simeprevir
  D10081  Simeprevir (JAN/USAN)
  D10469  Simeprevir sodium (JAN)
  D10093  Asunaprevir (JAN/USAN)
  D10625  Elbasvir (JAN/USAN/INN)
  D10745  Ombitasvir, paritaprevir and ritonavir
  D10827  Sofosbuvir and velpatasvir  <JP/US>
  D11014  Glecaprevir and pibrentasvir  <JP/US>
  D10882  Daclatasvir, asunaprevir and beclabuvir
  D10756  Elvitegravir, cobicistat, emtricitabine and tenofovir disoproxil  <US>
  D10832  Darunavir and cobicistat  <JP/US>
  D10753  Atazanavir and cobicistat  <US>
  D10755  Elvitegravir, cobicistat, emtricitabine and tenofovir alafenamide  <JP/US>
  D11382  Darunavir, cobicistat, emtricitabine and tenofovir alafenamide  <JP/US>
  D09996  Vemurafenib (JAN/USAN/INN)  <JP/US>
  D09731  Crizotinib (JAN/USAN/INN)  <JP/US>
  D12050  Pirtobrutinib (JAN/USAN)  <JP/US>
  D10927  Erdafitinib (JAN/USAN/INN)  <JP/US>
  D06407  Vandetanib (JAN/USAN/INN)  <JP/US>
  Belumosudil
  D11815  Belumosudil (USAN)
  D11816  Belumosudil mesylate (USAN); Belumosudil mesilate (JAN)  <JP/US>
  D00184  Cyclosporine (USP); Ciclosporin (JP18)  <JP/US>
  D09569  Ezogabine (USAN); Retigabine (INN)
  D04641  Istradefylline (JAN/USAN/INN)  <JP/US>
  D10082  Suvorexant (JAN/USAN)  <JP/US>
  Fluoxetine
  D00326  Fluoxetine (USAN/INN)
  D00823  Fluoxetine hydrochloride (JAN/USP)  <US>
  Isavuconazonium
  D10644  Isavuconazonium (USAN)
  D10643  Isavuconazonium sulfate (JAN/USAN)  <JP/US>
  D10897  Teneligliptin and canagliflozin  <JP>
